Drug: Cemiplimab (USAN)
KEGG drug D11108
Also called: Cemiplimab (genetical recombination) (JAN); Cemiplimab-rwlc; Libtayo (TN)

[Properties]
* Type: Peptide Monoclonal antibody
* Sequence: (Heavy chain) EVQLLESGGV LVQPGGSLRL SCAASGFTFS NFGMTWVRQA PGKGLEWVSG ISGGGRDTYF ADSVKGRFTI SRDNSKNTLY LQMNSLKGED TAVYYCVKWG NIYFDYWGQG TLVTVSSAST KGPSVFPLAP CSRSTSESTA ALGCLVKDYF PEPVTVSWNS GALTSGVHTF PAVLQSSGLY SLSSVVTVPS SSLGTKTYTC NVDHKPSNTK VDKRVESKYG PPCPPCPAPE FLGGPSVFLF PPKPKDTLMI SRTPEVTCVV VDVSQEDPEV QFNWYVDGVE VHNAKTKPRE EQFNSTYRVV SVLTVLHQDW LNGKEYKCKV SNKGLPSSIE KTISKAKGQP REPQVYTLPP SQEEMTKNQV SLTCLVKGFY PSDIAVEWES NGQPENNYKT TPPVLDSDGS FFLYSRLTVD KSRWQEGNVF SCSVMHEALH NHYTQKSLSL SLGK (Light chain) DIQMTQSPSS LSASVGDSIT ITCRASLSIN TFLNWYQQKP GKAPNLLIYA ASSLHGGVPS RFSGSGSGTD FTLTIRTLQP EDFATYYCQQ SSNTPFTFGP GTVVDFRRTV AAPSVFIFPP SDEQLKSGTA SVVCLLNNFY PREAKVQWKV DNALQSGNSQ ESVTEQDSKD STYSLSSTLT LSKADYEKHK VYACEVTHQG LSSPVTKSFN RGEC (Disulfide bridge: H22-H96, H131-L214, H144-H200, H223-H'223, H226-H'226, H258-H318, H364-H422, H'22-H'96, H'131-L'214, H'114-H'200, H'258-H'318, H'364-H'422, L23-L88, L134-L194, L'23-L'88, L'134-L'194)

[Efficacy]
* Antineoplastic, Immune checkpoint inhibitor, Anti-PD-1 antibody

[Diseases]
* Squamous cell carcinoma
* Basal cell carcinoma
* Non-small cell lung cance

[Targets]
* PDCD1 (PD1, CD279)

[Pathways of the targets]
* Cell adhesion molecule (CAM) interaction (hsa04514)
* T cell receptor signaling pathway (hsa04660)
* PD-L1 expression and PD-1 checkpoint pathway in cancer (hsa05235)

[Class]
* Antineoplastic
* DG02938  Immune checkpoint inhibitor

[Classification]
* Anatomical Therapeutic Chemical (ATC) classification > L ANTINEOPLASTIC AND IMMUNOMODULATING AGENTS > L01 ANTINEOPLASTIC AGENTS > L01F MONOCLONAL ANTIBODIES AND ANTIBODY DRUG CONJUGATES > L01FF PD-1/PD-L1 (Programmed cell death protein 1/death ligand 1) inhibitors > L01FF06 Cemiplimab
* USP drug classification > Antineoplastics > Monoclonal Antibody/Antibody-Drug Conjugate > Anti-PD1/PDL1 Antibodies > Cemiplimab
* Therapeutic category of drugs in Japan > 4  Agents affecting cellular function > 42  Antineoplastics > 429  Miscellaneous > 4291  Other Antitumors
* Drug groups > Antineoplastic > DG02938  Immune checkpoint inhibitor
* Drug classes > Antineoplastic > DG02938  Immune checkpoint inhibitor
* Target-based classification of drugs > Cell surface molecules and ligands > Other cell surface molecules > Immune checkpoints > PDCD1 (PD1, CD279)
* New drug approvals in the USA [br08319.html] > New molecular entities and new therapeutic biological products
* New drug approvals in Europe [br08329.html] > European public assessment reports (EPAR) authorised medicine
* New drug approvals in Japan [br08318.html] > Drugs with new active ingredients
* New drug approvals in the USA, Europe and Japan [br08328.html] > Approval dates by FDA, EMA and PMDA
* Pharmacogenomic biomarkers [br08341.html] > Somatic variations in targeted cancer therapies

[Comment]
* Treatment of cancer
* Therapeutic category: 4291
* ATC code: L01FF06
* Product: D11108<JP/US>

[Cross-references]
* CAS: 1801342-60-8
* PubChem: 376219032
